Fatty Acid Degradation in Pseudomonas aeruginosa PAO1
Subsystem of Published model iMO1056, a genome-scale metabolic model of Pseudomonas aeruginosa PAO1. It holds 1 reaction.
The model file names no subsystems; reactions are grouped by the subsystem or pathway that their identifiers have in BiGG, VMH, KEGG or MetaCyc, so a group may be only a fragment of its pathway.

1. acyl-CoA dehydrogenase (butanoyl-CoA) (ACOAD1), EC 1.3.1.44, 1.3.1.9, 1.3.99.2
   trans-But-2-enoyl-CoA + H+ + Nicotinamide adenine dinucleotide - reduced <=> Butanoyl-CoA + Nicotinamide adenine dinucleotide  (cytosol)